Phenols
organism not stated, Comparative Toxicogenomics Database, MeSH D010636

Interactions in context:
- TYR protein results in increased oxidation of Phenols (PMID 19944085)

Effects on cell and tissue processes:
- Phenols analog affects ncRNA metabolic process (PMID 27864543)
